Data on one enzyme class from the literature (BRENDA) (part 1 of 10)
Reaction: hyaluronic acid hexasaccharide + H2O = hyaluronic acid disaccharide + hyaluronic acid tetrasaccharide

Enzyme: EC 3.2.1.35: hyaluronoglucosaminidase.
Class: hyaluronoglucosaminidase
KEGG pathways: Glycosaminoglycan degradation
Protein:
- Homo sapiens, Mus musculus, Chrysaora quinquecirrha, Bos taurus, Synanceia horrida, Streptococcus dysgalactiae, Sus scrofa, Oryctolagus cuniculus, Agkistrodon contortrix contortrix, Apis mellifera, Ovis aries, Chrysops viduatus, Ctenocephalides felis, Culex quinquefasciatus, Culicoides kibunensis, Eusimulium latipes, Phlebotomus papatasi, Simulium ornatum, Potamotrygon motoro, Rattus norvegicus, Caenorhabditis elegans, Streptococcus agalactiae, Streptococcus agalactiae GD201008-001, Echis carinatus, Bos grunniens, Daboia russelii, Bungarus caeruleus, Deinagkistrodon acutus, Gloydius brevicaudus, Naja atra, Trimeresurus stejnegeri [Toida 1999, Maingonnat 1998, Schwartz 1996, Thaler 1995, Long-Rowe 1994, Takagaki 1994, Afify 1993, Poh 1992, Sting 1990, Weissmann 1955, Meyer 1952, Ikegami-Kawai 2002, Takahashi 2003, Kudo 2001, Nakatani 2002, Maksimenko 2003, Maksimenko 2001, Rahmanian 2002, Okorukwu 2003, Stern 2006, Salmen 2005, Matalon 2006, Christopoulos 2006, Spickenreither 2006, Kobayashi 2006]
- further papers [Hofinger 2007, Hosoe 2007, Vigdorovich 2007, Asteriou 2006, Deschrevel 2008a, Cibulkova 2007, Ganesh 2008, Zhang 2008, Chen 2008, Kaessler 2008, Bralley 2008, Deschrevel 2008b, Volfova 2008, Stern 2008, Magalhaes 2008, Kim 2009, Kimura 2009, Barla 2009, Murata 2010, Wang 2009, Belem-Goncalves 2010, Narayanan 2009, Iwanaga 2010, Lenormand 2009, Evison 2009]
- further papers [Srivastav 2010, de Sa 2009, Kakizaki 2011, Kaessler 2011, Kakizaki 2010, Lenormand 2010, Chatel 2010, Reese 2010, Olgen 2010, Liu 2013, Myose 2012, Wang 2014, Sunitha 2013, Goto 2014, Kaneiwa 2012, Li 2014, Tarannum 2012, Jin 2014, Karasova 2013, Buhren 2016a, Bhavya 2016, Liu 2015, Buhren 2016b]
- 2 isoforms; Bothrops asper, Crotalus atrox, Daboia russelii, Echis carinatus, Echis carinatus sochureki, Echis pyramidum leakeyi, Gloydius blomhoffii, Naja kaouthia, Naja melanoleuca, Naja sputatrix, Protobothrops elegans, Protobothrops flavoviridis, Protobothrops mucrosquamatus, Vipera elegans [Girish 2002]
- 2 isoforms, intraspecific variability in isoforms with different geographical distribution in the indian subcontinent; Naja naja [Girish 2002]
- 6 isozymes in sperm; Macaca sp. [Li 2002]
- Brown spider; Loxosceles intermedia [da Silveira 2007]
- Indian black scorpion; Palamneus gravimanus [Morey 2006]
- Norway lobster; Nephrops norvegicus [Krishnapillai 1999]
- WormBase accession T22C8.2, cDNA: WBGene 00011923 (WormBase); Caenorhabditis elegans, Caenorhabditis elegans N2 [Kaneiwa 2008]
- buffalo; Bubalus sp. [Anand 1977]
- canine; Canis lupus familiaris [Hayashi 1978]
- commercial preparation, Sigma H 3884; Bos taurus [Asteriou 2001]
- funnel web spider; Hippasa partita [Nagaraju 2007]
- goat; Capra hircus [Anand 1977]
- guinea pig; Cavia porcellus [Meyer 1952]
- i.e. JSRV; jaagsiekte sheep retrovirus [Vigdorovich 2005]
- isozyme NNH1; Naja naja [Girish 2005b]
- isozyme NNH2; Naja naja [Girish 2005a]
- isozymes Hyal1-Hyal4, and HPH-20, or SPAM1; Homo sapiens [Stern 2006]
- nude mice, 2 enzyme forms with one or five isoforms, respectively; Mus musculus [Maingonnat 2003]
- ovine; Ovis aries aries [Morton 1973, Meyer 1952]
- scorpion; Chersonesometrus fulvipes [Ramanaiah 1990]
- two isozymes NNH1 and NNH2; Naja naja [Girish 2004]
- type 1-S; Bos taurus [Ling 2003]
- using the information of preferred Pichia pastoris codons as provided by Genscript, Inc., the native sequence is de novo synthesized to create a fully codon-optimized cDNA (Hya delta c) and the synthetic gene is expressed in Pichia; synthetic construct [Reitinger 2008]
- A0A2H4Z8F4; Bothrops atrox [Vivas-Ruiz 2019]
- B3EWP2; Crotalus durissus terrificus [Bordon 2012]
- E5RWZ0; Synanceia verrucosa [Madokoro 2011]
- hd (E7FI87); Talaromyces purpureogenus [Bakke 2011]
- HYAL1 (Q12794); Homo sapiens [Chao 2007, Zhang 2009, Kramer 2010, Sharma 2009, Colombo 2010, Reitinger 2009]
- HYAL1 (Q12794) (hyaluronidase-1 precursor); Homo sapiens [Lokeshwar 2006]
- HYAL1 (Q12794), HYAL2 (Q12891); Homo sapiens [Berdiaki 2009, Nykopp 2009]
- HYAL1 (Q12794), HYAL2 (Q12891) (HYAL1 (Q12794): HYAL1 gene of the the LUCA region; HYAL2 (Q12891): HYAL2 gene of the the LUCA region); Homo sapiens [Wang 2008]
- HYAL1 (Q5E985); Bos taurus [Fayad 2019, Xin 2018]
- Hyal1 (Q76HN1); Rattus norvegicus [Ormiston 2010]
- Hyal2 (O35632); Mus musculus [de la Motte 2009]
- HYAL2 (Q12891); Homo sapiens [de la Motte 2009, Andre 2011, Albeiroti 2015]
- Hyal2 (Q9Z2Q3); Rattus norvegicus [Duterme 2009]
- HYAL3 (O43820), HYAL1 (Q12794) (wild-type isozyme HYAL1; HYAL3 (O43820): isozyme splice variant HYAL3v1; HYAL3 (O43820): isozyme splice variant HYAL3v2; HYAL3 (O43820): isozyme splice variant HYAL3v3; HYAL3 (O43820): wild-type isozyme HYAL3wt; HYAL1 (Q12794): isozyme splice variant HYAL1v1; HYAL1 (Q12794): isozyme splice variant HYAL1v2; HYAL1 (Q12794): isozyme splice variant HYAL1v3; HYAL1 (Q12794): isozyme splice variant HYAL1v4; HYAL1 (Q12794): isozyme splice variant HYAL1v5); Homo sapiens [Lokeshwar 2002]
- HYAL3 (O43820), HYAL1 (Q12794), HYAL2 (Q12891) (HYAL3 (O43820): expression in human bronchial epithelial cell (HBE); HYAL1 (Q12794): expression in human bronchial epithelial cell (HBE); HYAL2 (Q12891): expression in human bronchial epithelial cell (HBE)); Homo sapiens [Monzon 2008]
- HYAL3 (O43820), HYAL1 (Q12794), HYAL2 (Q12891), HYAL4 (Q2M3T9); Homo sapiens [Jung 2010]
- HYAL3 (Q6RHW2), Q6RHW3, HYAL1 (Q6RHW4) (HYAL3 (Q6RHW2): Hyal3; gene HYAL3; Q6RHW3: Hyal2; gene HYAL2; HYAL1 (Q6RHW4): Hyal1; gene HYAL1); Sus scrofa [Gatphayak 2005]
- Hyal3 (Q76HM9), Hyal1 (Q76HN1), Hyal2 (Q9Z2Q3); Rattus norvegicus [Ruegheimer 2009]
- Hyal3 (Q8VEI3); Mus musculus [Hemming 2008]
- OGA (O60502) (gene mgea5, bifunctional enzyme possessing hyaluronidase and beta-N-acetylglucoaminidase activities); Homo sapiens [Comtesse 2001]
- P85841, W0HFN9; Tityus serrulatus [Horta 2014]
- P86100; Mesobuthus martensii [Feng 2008]
- Q08169; Apis mellifera [Stern 2006, Sunitha 2013]
- Q08169 (Q08169: expression in Pichia pastoris GS115, expression vector pPIC9, together with human serum albumin, expression in Escherichia coli BL21 DE3, vector pMW172, fusion protein; Q08169: hyaluronoglucosaminidase precursor); Apis mellifera [Reitinger 2008]
- Q08169 (bee); Apis mellifera [Markovic-Housley 2000]
- Q7YS45; Bos taurus [Chowpongpang 2004]
- Q801Z8 (stonefish); Synanceia horrida [Ng 2005]
- R4J7Z9; Loxosceles intermedia [Ferrer 2013]
- SPAM1 (P38567); Homo sapiens [Fang 2015]
- SPAM1 (Q2YDK3); Bos taurus [Park 2018]
- spam1.L (Q8UVT7); Xenopus laevis [Reitinger 2001]

References:
[Hayashi 1978] Hayashi, S. Study on the degradation of glycosaminoglycans by canine liver lysosomal enzymes. II. The contributions of hyaluronidase, beta-glucuronidase, sulfatase, and beta-N-acetylhexosaminidase in the case of chondroitin 4-sulfate (1978), J. Biochem., 83, 149-157.
[Toida 1999] Toida, T.; Ogita, Y.; Suzuki, A.; Toyoda, H.; Imanari, T. Inhibition of hyaluronidase by fully O-sulfonated glycosaminoglycans (1999), Arch. Biochem. Biophys., 370, 176-182.
[Krishnapillai 1999] Krishnapillai, A.M.; Taylor, K.D.A.; Morris, A.E.J.; Quantick, P.C. Characterisation of Norway lobster (Nephrops norvegicus) hyaluronidase and comparison with sheep and bovine testicular hyaluronidase (1999), Food Chem., 65, 515-521.
[Maingonnat 1998] Maingonnat, C.; Victor, R.; Bertrand, P.; Courel, M.N.; Maunoury, R.; Delpech, B. Activation and inhibition of human cancer cell hyaluronidase by proteins (1998), Anal. Biochem., 268, 30-34.
[Schwartz 1996] Schwartz, D.M.; Shuster, S.; Jumper, M.D.; Chang, A.; Stern, R. Human vitreous hyaluronidase: isolation and characterization (1996), Curr. Eye Res., 15, 1156-1162.
[Thaler 1995] Thaler, C.D.; Cardullo, R.A. Biochemical characterization of a glycosylphosphatidyl-inositol-linked hyaluronidase on mouse sperm (1995), Biochemistry, 34, 7788-7795.
[Long-Rowe 1994] Long-Rowe, K.O.; Burnett, J.W. Characteristics of hyaluronidase and hemolytic activity in fishing tentacle nematocyst venom of Chrysaora quinquecirrha (1994), Toxicon, 32, 165-174.
[Takagaki 1994] Takagaki, K.; Nakamura, T.; Izumi, J.; Saitoh, H.; Endo, M. Characterization of hydrolysis and transglycosylation by testicular-hyaluronidase using ion-spray mass spectrometry (1994), Biochemistry, 33, 6503-6507.
[Afify 1993] Afify, A.M.; Stern, M.; Guntenhöner, M.; Stern, R. Purification and characterization of human serum hyaluronidase (1993), Arch. Biochem. Biophys., 305, 434-441.
[Poh 1992] Poh, C.H.; Yuen, R.; Chung, M.C.M.; Khoo, H.E. Purification and partial characterization of hyaluronidase from stonefish (Synanceja horrida) venom (1992), Comp. Biochem. Physiol. B, 101, 159-163.
[Sting 1990] Sting, R.; Schaufuss, P.; Blobel, H. Isolation and characterization of hyaluronidases from Streptococcus dysgalactiae, S. zooepidemicus and S. equi (1990), Zentralbl. Bakteriol., 272, 276-282.
[Ramanaiah 1990] Ramanaiah, M.; Parthasarathy, P.R.; Venkaiah, B. Isolation end characterization of hyaluronidase from scorpion (Heterometrus fulvipes) venom (1990), Biochem. Int., 20, 301-310.
[Anand 1977] Anand, S.R.; Kaur, S.P.; Chaudhry, P.S. Distribution of beta-N-acetylglucosaminidase, hyaluronoglucosaminidase and acrosin in buffalo and goat spermatozao (1977), Hoppe-Seyler's Z. Physiol. Chem., 358, 685-688.
[Morton 1973] Morton, D.B. Purification and properties of ovine testicular hyaluronidase (1973), Biochem. Soc. Trans., 1, 385.
[Weissmann 1955] Weissmann, B. The transglycosylative action of testicular hyaluronidase (1955), J. Biol. Chem., 216, 783-794.
[Meyer 1952] Meyer, K.; Rapport, M.M. Hyaluronidases (1952), Adv. Enzymol. Relat. Subj. Biochem., 13, 199-236.
[Asteriou 2001] Asteriou, T.; Deschrevel, B.; Delpech, B.; Bertrand, P.; Bultelle, F.; Merai, C.; Vincent, J.C. An improved assay for the N-Acetyl-D-glucosamine reducing ends of polysaccharides in the presence of proteins (2001), Anal. Biochem., 293, 53-59.
[Ikegami-Kawai 2002] Ikegami-Kawai, M.; Takahashi, T. Microanalysis of hyaluronan oligosaccharides by polyacrylamide gel electrophoresis and its application to assay of hyaluronidase activity (2002), Anal. Biochem., 311, 157-165.
[Takahashi 2003] Takahashi, T.; Ikegami-Kawai, M.; Okuda, R.; Suzuki, K. A fluorometric Morgan-Elson method for hyaluronidase activity (2003), Anal. Biochem., 322, 257-263.
[Kudo 2001] Kudo, K.; Tu, A.T. Characterization of hyaluronidase isolated from Agkistrodon contortrix contortrix (Southern Copperhead) venom (2001), Arch. Biochem. Biophys., 386, 154-162.
[Comtesse 2001] Comtesse, N.; Maldener, E.; Meese, E. Identification of a nuclear variant of MGEA5, a cytoplasmic hyaluronidase and a beta-N-acetylglucosaminidase (2001), Biochem. Biophys. Res. Commun., 283, 634-640.
[Nakatani 2002] Nakatani, H. Monte Carlo simulation of hyaluronidase reaction involving hydrolysis, transglycosylation and condensation (2002), Biochem. J., 365, 701-705.
[Maksimenko 2003] Maksimenko, A.V.; Schechilina, Y.V.; Tischenko, E.G. Role of glycosaminoglycan microenvironment of hyaluronidase in regulation of its endoglycosidase activity (2003), Biochemistry (Moscow), 68, 1055-1062.
[Ling 2003] Ling, S.K.; Tanaka, T.; Kouno, I. Effects of iridoids on lipoxygenase and hyaluronidase activities and their activation by beta-glucosidase in the presence of amino acids (2003), Biol. Pharm. Bull., 26, 352-356.
[Maingonnat 2003] Maingonnat, C.; Courel, M.N.; Bertrand, P.; Vincent, J.C.; Sesboue, R.; Delpech, B. Hyaluronidase in sera of tumour-bearing nude mice (2003), Biomarkers, 8, 333-338.
[Maksimenko 2001] Maksimenko, A.V.; Petrova, M.L.; Tischenko, E.G.; Schechilina, Y.V. Chemical modification of hyaluronidase regulates its inhibition by heparin (2001), Eur. J. Pharm. Biopharm., 51, 33-38.
[Reitinger 2001] Reitinger, S.; Müllegger, J.; Lepperdinger, G. Xenopus kidney hyaluronidase-1 (XKH1), a novel type of membrane-bound hyaluronidase, solely degrades hyaluronan at neutral pH (2001), FEBS Lett., 505, 213-216.
[Rahmanian 2002] Rahmanian, M.; Heldin, P. Testicular hyaluronidase induces tubular structures of endothelial cells grown in three-dimensional collagen gel through a CD44-mediated mechanism (2002), Int. J. Cancer, 97, 601-607.
[Li 2002] Li, M.W; Yudin, A.I.; Robertson, K.R.; Cherr, G.N.; Overstreet, J.W. Importance of glycosylation and disulfide bonds in hyaluronidase activity of macaque sperm surface PH-20 (2002), J. Androl., 23, 211-219.
[Lokeshwar 2002] Lokeshwar, V.B.; Schroeder, G.L.; Carey, R.I.; Soloway, M.S.; Iida, N. Regulation of hyaluronidase activity by alternative mRNA splicing (2002), J. Biol. Chem., 277, 33654-33663.
[Okorukwu 2003] Okorukwu, O.; Vercruysse, K.P. Effects of ascorbic acid and analogs on the activity of testicular hyaluronidase and hyaluronan lyase on hyaluronan (2003), J. Enzyme Inhib. Med. Chem., 18, 377-382.
[Girish 2002] Girish, K.S.; Jagadeesha, D.K.; Rajeev, K.B.; Kemparaju, K. Snake venom hyaluronidase: an evidence for isoforms and extracellular matrix degradation (2002), Mol. Cell. Biochem., 240, 105-110.
[Markovic-Housley 2000] Markovic-Housley, Z.; Miglierini, G.; Soldatova, L.; Rizkallah, P.J.; Muller, U.; Schirmer, T. Crystal structure of hyaluronidase, a major allergen of bee venom (2000), Structure, 8, 1025-1035.
[Girish 2005a] Girish, K.S.; Kemparaju, K. A low molecular weight isoform of hyaluronidase: purification from Indian cobra (Naja naja) venom and partial characterization (2005), Biochemistry (Moscow), 70, 708-712.
[Girish 2005b] Girish, K.S.; Kemparaju, K. Inhibition of Naja naja venom hyaluronidase by plant-derived bioactive components and polysaccharides (2005), Biochemistry (Moscow), 70, 948-952.
[Girish 2004] Girish, K.S.; Shashidharamurthy, R.; Nagaraju, S.; Gowda, T.V.; Kemparaju, K. Isolation and characterization of hyaluronidase a "spreading factor" from Indian cobra (Naja naja) venom (2004), Biochimie, 86, 193-202.
[Chowpongpang 2004] Chowpongpang, S.; Shin, H.S.; Kim, E.K. Cloning and characterization of the bovine testicular PH-20 hyaluronidase core domain (2004), Biotechnol. Lett., 26, 1247-1252.
[Stern 2006] Stern, R.; Jedrzejas, M.J. Hyaluronidases: their genomics, structures, and mechanisms of action (2006), Chem. Rev., 106, 818-839.
[Gatphayak 2005] Gatphayak, K.; Knorr, C.; Beck, J.; Brenig, B. Molecular characterization of porcine hyaluronidase genes 1, 2, and 3 clustered on SSC13q21 (2005), Cytogenet. Genome Res., 109, 535.
[Ng 2005] Ng, H.C.; Ranganathan, S.; Chua, K.L.; Khoo, H.E. Cloning and molecular characterization of the first aquatic hyaluronidase, SFHYA1, from the venom of stonefish (Synanceja horrida) (2005), Gene, 346, 71-81.
[Vigdorovich 2005] Vigdorovich, V.; Strong, R.K.; Miller, A.D.; J. Virol. 79, 79-86 (2005) Expression and characterization of a soluble, active form of the jaagsiekte sheep retrovirus receptor, Hyal2
[Salmen 2005] Salmen, S.; Hoechstetter, J.; Kaesbauer, C.; Paper, D.H.; Bernhardt, G.; Buschauer, A. Sulphated oligosaccharides as inhibitors of hyaluronidases from bovine testis, bee venom and Streptococcus agalactiae (2005), Planta Med., 71, 727-732.
[Morey 2006] Morey, S.S.; Kiran, K.M.; Gadag, J.R. Purification and properties of hyaluronidase from Palamneus gravimanus (Indian black scorpion) venom (2006), Toxicon, 47, 188-195.
[Matalon 2006] Matalon, R.; Surendran, S.; Campbell, G.A.; Michals-Matalon, K.; Tyring, S.K.; Grady, J.; Cheng, S.; Kaye, E. Hyaluronidase increases the biodistribution of acid alpha-1,4 glucosidase in the muscle of Pompe disease mice: an approach to enhance the efficacy of enzyme replacement therapy (2006), Biochem. Biophys. Res. Commun., 350, 783-787.
[Chao 2007] Chao, K.L.; Muthukumar, L.; Herzberg, O. Structure of human hyaluronidase-1, a hyaluronan hydrolyzing enzyme involved in tumor growth and angiogenesis (2007), Biochemistry, 46, 6911-6920.
[Christopoulos 2006] Christopoulos, T.A.; Papageorgakopoulou, N.; Theocharis, D.A.; Mastronikolis, N.S.; Papadas, T.A.; Vynios, D.H. Hyaluronidase and CD44 hyaluronan receptor expression in squamous cell laryngeal carcinoma (2006), Biochim. Biophys. Acta, 1760, 1039-1045.
[Spickenreither 2006] Spickenreither, M.; Braun, S.; Bernhardt, G.; Dove, S.; Buschauer, A. Novel 6-O-acylated vitamin C derivatives as hyaluronidase inhibitors with selectivity for bacterial lyases (2006), Bioorg. Med. Chem. Lett., 16, 5313-5316.
[Lokeshwar 2006] Lokeshwar, V.B.; Estrella, V.; Lopez, L.; Kramer, M.; Gomez, P.; Soloway, M.S.; Lokeshwar, B.L. HYAL1-v1, an alternatively spliced variant of HYAL1 hyaluronidase: a negative regulator of bladder cancer (2006), Cancer Res., 66, 11219-11227.
[Kobayashi 2006] Kobayashi, S.; Ohmae, M.; Ochiai, H.; Fujikawa, S. A hyaluronidase supercatalyst for the enzymatic polymerization to synthesize glycosaminoglycans (2006), Chemistry, 12, 5962-5971.
[Hofinger 2007] Hofinger, E.S.; Spickenreither, M.; Oschmann, J.; Bernhardt, G.; Rudolph, R.; Buschauer, A. Recombinant human hyaluronidase Hyal-1: insect cells versus Escherichia coli as expression system and identification of low molecular weight inhibitors (2007), Glycobiology, 17, 444-453.
[Hemming 2008] Hemming, R.; Martin, D.C.; Slominski, E.; Nagy, J.I.; Halayko, A.J.; Pind, S.; Triggs-Raine, B. Mouse Hyal3 encodes a 45-56 kDa glycoprotein whose overexpression increases hyaluronidase 1 activity in cultured cells (2008), Glycobiology, 18, 280-289.
[Hosoe 2007] Hosoe, T.; Sakai, H.; Ichikawa, M.; Itabashi, T.; Ishizaki, T.; Kawai, K. Lepidepyrone, a new gamma-pyrone derivative, from Neolentinus lepideus, inhibits hyaluronidase (2007), J. Antibiot., 60, 388-390.
[Vigdorovich 2007] Vigdorovich, V.; Miller, A.D.; Strong, R.K. Ability of hyaluronidase 2 to degrade extracellular hyaluronan is not required for its function as a receptor for Jaagsiekte sheep retrovirus (2007), J. Virol., 81, 3124-3129.
[Asteriou 2006] Asteriou, T.; Vincent, J.; Tranchepain, F.; Deschrevel, B. Inhibition of hyaluronan hydrolysis catalyzed by hyaluronidase at high substrate concentration and low ionic strength (2006), Matrix Biol., 25, 166-174.
[Deschrevel 2008a] Deschrevel, B.; Lenormand, H.; Tranchepain, F.; Levasseur, N.; Asteriou, T.; Vincent, J.C. Hyaluronidase activity is modulated by complexing with various polyelectrolytes including hyaluronan (2008), Matrix Biol., 27, 242-253.
[Reitinger 2008] Reitinger, S.; Boroviak, T.; Laschober, G.T.; Fehrer, C.; Muellegger, J.; Lindner, H.; Lepperdinger, G. High-yield recombinant expression of the extremophile enzyme, bee hyaluronidase in Pichia pastoris (2008), Protein Expr. Purif., 57, 226-233.
[Cibulkova 2007] Cibulkova, E.; Manaskova, P.; Jonakova, V.; Ticha, M. Preliminary characterization of multiple hyaluronidase forms in boar reproductive tract (2007), Theriogenology, 68, 1047-1054.
[da Silveira 2007] da Silveira, R.B.; Chaim, O.M.; Mangili, O.C.; Gremski, W.; Dietrich, C.P.; Nader, H.B.; Veiga, S.S. Hyaluronidases in Loxosceles intermedia (Brown spider) venom are endo-beta-N-acetyl-D-hexosaminidases hydrolases (2007), Toxicon, 49, 758-768.
[Nagaraju 2007] Nagaraju, S.; Devaraja, S.; Kemparaju, K. Purification and properties of hyaluronidase from Hippasa partita (funnel web spider) venom gland extract (2007), Toxicon, 50, 383-393.
[Monzon 2008] Monzon, M.E.; Manzanares, D.; Schmid, N.; Casalino-Matsuda, S.M.; Forteza, R.M. Hyaluronidase expression and activity is regulated by pro-inflammatory cytokines in human airway epithelial cells (2008), Am. J. Respir. Cell Mol. Biol., 39, 289-295.
[Ganesh 2008] Ganesh, S.; Gonzalez-Edick, M.; Gibbons, D.; Van Roey, M.; Jooss, K. Intratumoral coadministration of hyaluronidase enzyme and oncolytic adenoviruses enhances virus potency in metastatic tumor models (2008), Clin. Cancer Res., 14, 3933-3941.
[Kaneiwa 2008] Kaneiwa, T.; Yamada, S.; Mizumoto, S.; Montano, A.M.; Mitani, S.; Sugahara, K. Identification of a novel chondroitin hydrolase in Caenorhabditis elegans (2008), J. Biol. Chem., 283, 14971-14979.
[Zhang 2009] Zhang, L.; Bharadwaj, A.G.; Casper, A.; Barkley, J.; Barycki, J.J.; Simpson, M.A. Hyaluronidase activity of human hyal1 requires active site acidic and tyrosine residues (2009), J. Biol. Chem., 284, 9433-9442.
[Wang 2008] Wang, F.; Grigorieva, E.V.; Li, J.; Senchenko, V.N.; Pavlova, T.V.; Anedchenko, E.A.; Kudryavtseva, A.V.; Tsimanis, A.; Angeloni, D.; Lerman, M.I.; Kashuba, V.I.; Klein, G.; Zabarovsky, E.R. HYAL1 and HYAL2 inhibit tumour growth in vivo but not in vitro (2008), PLoS ONE, 3, e3031.
[Zhang 2008] Zhang, L.S.; Mummert, M.E. Development of a fluorescent substrate to measure hyaluronidase activity (2008), Anal. Biochem., 379, 80-85.
[Feng 2008] Feng, L.; Gao, R.; Gopalakrishnakone, P. Isolation and characterization of a hyaluronidase from the venom of Chinese red scorpion Buthus martensi (2008), Comp. Biochem. Physiol. C, 148, 250-257.
[Kramer 2010] Kramer, M.W.; Golshani, R.; Merseburger, A.S.; Knapp, J.; Garcia, A.; Hennenlotter, J.; Duncan, R.C.; Soloway, M.S.; Jorda, M.; Kuczyk, M.A.; Stenzl, A.; Lokeshwar, V.B. HYAL-1 Hyaluronidase: A Potential Prognostic Indicator for Progression to Muscle Invasion and Recurrence in Bladder Cancer (2010), Eur. Urol., 57, 86-93.
[Chen 2008] Chen, F.; Kakizaki, I.; Yamaguchi, M.; Kojima, K.; Takagaki, K.; Endo, M. Novel products in hyaluronan digested by bovine testicular hyaluronidase (2008), Glycoconj. J., 26, 559-566.
[Sharma 2009] Sharma, R.; Mahadeswaraswamy, Y.H.; Harish Kumar, K.; Devaraja, S.; Kemparaju, K.; Vishwanath, B.S.; Girish, K.S. Effect of anticoagulants on the plasma hyaluronidase activities (2009), J. Clin. Lab. Anal., 23, 29-33.
[Kaessler 2008] Kaessler, A.; Nourrisson, M.R.; Duflos, M.; Jose, J. Indole carboxamides inhibit bovine testes hyaluronidase at pH 7.0 and indole acetamides activate the enzyme at pH 3.5 by different mechanisms (2008), J. Enzyme Inhib. Med. Chem., 23, 719-727.
[Bralley 2008] Bralley, E.; Greenspan, P.; Hargrove, J.L.; Hartle, D.K. Inhibition of hyaluronidase activity by select sorghum brans (2008), J. Med. Food, 11, 307-312.
[Deschrevel 2008b] Deschrevel, B.; Tranchepain, F.; Vincent, J.C. Chain-length dependence of the kinetics of the hyaluronan hydrolysis catalyzed by bovine testicular hyaluronidase (2008), Matrix Biol., 27, 475-486.
[Volfova 2008] Volfova, V.; Hostomska, J.; Cerny, M.; Votypka, J.; Volf, P. Hyaluronidase of bloodsucking insects and its enhancing effect on leishmania infection in mice (2008), PLoS Negl. Trop. Dis., 2, e294.
[Stern 2008] Stern, R. Hyaluronidases in cancer biology (2008), Semin. Cancer Biol., 18, 275-280.
[Magalhaes 2008] Magalhaes, M.R.; da Silva, N.J.; Ulhoa, C.J. A hyaluronidase from Potamotrygon motoro (freshwater stingrays) venom: isolation and characterization (2008), Toxicon, 51, 1060-1067.
[de la Motte 2009] de la Motte, C.; Nigro, J.; Vasanji, A.; Rho, H.; Kessler, S.; Bandyopadhyay, S.; Danese, S.; Fiocchi, C.; Stern, R. Platelet-derived hyaluronidase 2 cleaves hyaluronan into fragments that trigger monocyte-mediated production of proinflammatory cytokines (2009), Am. J. Pathol., 174, 2254-2264.
[Ormiston 2010] Ormiston, M.L.; Slaughter, G.R.; Deng, Y.; Stewart, D.J.; Courtman, D.W. The enzymatic degradation of hyaluronan is associated with disease progression in experimental pulmonary hypertension (2010), Am. J. Physiol. Lung Cell Mol. Physiol., 298, L148-L157.
[Kim 2009] Kim, J.W.; Kim, J.H.; Chung, S.J.; Chung, B.H. An operationally simple colorimetric assay of hyaluronidase activity using cationic gold nanoparticles (2009), Analyst, 134, 1291-1293.
[Berdiaki 2009] Berdiaki, A.; Nikitovic, D.; Tsatsakis, A.; Katonis, P.; Karamanos, N.K.; Tzanakakis, G.N. bFGF induces changes in hyaluronan synthase and hyaluronidase isoform expression and modulates the migration capacity of fibrosarcoma cells (2009), Biochim. Biophys. Acta, 1790, 1258-1265.
[Kimura 2009] Kimura, M.; Kim, E.; Kang, W.; Yamashita, M.; Saigo, M.; Yamazaki, T.; Nakanishi, T.; Kashiwabara, S.; Baba, T. Functional roles of mouse sperm hyaluronidases, HYAL5 and SPAM1, in fertilization (2009), Biol. Reprod., 81, 939-947.
[Barla 2009] Barla, F.; Higashijima, H.; Funai, S.; Sugimoto, K.; Harada, N.; Yamaji, R.; Fujita, T.; Nakano, Y.; Inui, H. Inhibitive effects of alkyl gallates on hyaluronidase and collagenase (2009), Biosci. Biotechnol. Biochem., 73, 2335-2337.
[Nykopp 2009] Nykopp, T.; Rilla, K.; Sironen, R.; Tammi, M.; Tammi, R.; Hämäläinen, K.; Heikkinen, A.; Komulainen, M.; Kosma, V.; Anttila, M. Expression of hyaluronan synthases (HAS1-3) and hyaluronidases (HYAL1-2) in serous ovarian carcinomas: Inverse correlation between HYAL1 and hyaluronan content (2009), BMC Cancer, 9, 143.
[Murata 2010] Murata, T.; Watahiki, M.; Tanaka, Y.; Miyase, T.; Yoshizaki, F. Hyaluronidase inhibitors from Takuran, Lycopus lucidus (2010), Chem. Pharm. Bull., 58, 394-397.
[Wang 2009] Wang, X.Y.; Tan, J.X.; Vasse, M.; Delpech, B.; Ren, G.S. Comparison of hyaluronidase expression, invasiveness and tubule formation promotion in ER (-) and ER (+) breast cancer cell lines in vitro (2009), Chin. Med. Sci., 122, 1300-1304.
[Belem-Goncalves 2010] Belem-Goncalves, S.; Matar, G.; Tsan, P.; Lafont, D.; Boullanger, P.; Salim, V.M.; Alves, T.L.; Lancelin, J.M.; Besson, F. Hyaluronidase binds differently DPPC, DPPS or GlcNAc-bearing glycolipid biomimetic monolayers (2010), Colloids Surf. B Biointerfaces, 75, 466-471.
[Narayanan 2009] Narayanan, R.; Kuppermann, B.D. Hyaluronidase for pharmacologic vitreolysis (2009), Dev. Ophthalmol., 44, 20-25.
[Colombo 2010] Colombo, R. Editorial Comment on: HYAL-1 hyaluronidase: A potential prognostic indicator for progression to muscle invasion and recurrence in bladder cancer (2010), Eur. Urol., 57, 93-94.
[Reitinger 2009] Reitinger, S.; Muellegger, J.; Greiderer, B.; Nielsen, J.E.; Lepperdinger, G. Designed human serum hyaluronidase 1 variant, HYAL1DeltaL, exhibits activity up to pH 5.9 (2009), J. Biol. Chem., 284, 19173-19177.
[Duterme 2009] Duterme, C.; Mertens-Strijthagen, J.; Tammi, M.; Flamion, B. Two novel functions of hyaluronidase-2 (Hyal2) are formation of the glycocalyx and control of CD44-ERM interactions (2009), J. Biol. Chem., 284, 33495-33508.
[Iwanaga 2010] Iwanaga, A.; Kusano, G.; Warashina, T.; Miyase, T. Hyaluronidase inhibitors from "Cimicifugae Rhizoma" (a mixture of the rhizomes of Cimicifuga dahurica and C. heracleifolia) (2010), J. Nat. Prod., 73, 573-578.
[Lenormand 2009] Lenormand, H.; Tranchepain, F.; Deschrevel, B.; Vincent, J.C. The hyaluronan-protein complexes at low ionic strength: how the hyaluronidase activity is controlled by the bovine serum albumin (2009), Matrix Biol., 28, 365-372.
[Ruegheimer 2009] Ruegheimer, L.; Olerud, J.; Johnsson, C.; Takahashi, T.; Shimizu, K.; Hansell, P. Hyaluronan synthases and hyaluronidases in the kidney during changes in hydration status (2009), Matrix Biol., 28, 390-395.
[Evison 2009] Evison, M.; Pretty, C.; Taylor, E.; Franklin, C. Human recombinant hyaluronidase (Cumulase) improves intracytoplasmic sperm injection survival and fertilization rates (2009), Reprod. Biomed. Online, 18, 811-814.
[Srivastav 2010] Srivastav, A.; Chandra, A.; Singh, M.; Jamal, F.; Rastogi, P.; Rajendran, S.M.; Bansode, F.W.; Lakshmi, V. Inhibition of hyaluronidase activity of human and rat spermatozoa in vitro and antispermatogenic activity in rats in vivo by Terminalia chebula, a flavonoid rich plant (2010), Reprod. Toxicol., 29, 214-224.
[de Sa 2009] de Sa, V.; Canavez, F.; Silva, I.; Srougi, M.; Leite, K. Isoforms of hyaluronidases can be a predictor of a prostate cancer of good prognosis (2009), Urol. Oncol., 27, 377-381.
[Kakizaki 2011] Kakizaki, I.; Nukatsuka, I.; Takagaki, K.; Majima, M.; Iwafune, M.; Suto, S.; Endo, M. Effects of divalent cations on bovine testicular hyaluronidase catalyzed transglycosylation of chondroitin sulfates (2011), Biochem. Biophys. Res. Commun., 406, 239-244.
[Andre 2011] Andre, B.; Duterme, C.; Van Moer, K.; Mertens-Strijthagen, J.; Jadot, M.; Flamion, B. Hyal2 is a glycosylphosphatidylinositol-anchored, lipid raft-associated hyaluronidase (2011), Biochem. Biophys. Res. Commun., 411, 175-179.
[Kaessler 2011] Kaessler, A.; Olgen, S.; Jose, J. Autodisplay of catalytically active human hyaluronidase hPH-20 and testing of enzyme inhibitors (2011), Eur. J. Pharm. Sci., 42, 138-147.
[Kakizaki 2010] Kakizaki, I.; Ibori, N.; Kojima, K.; Yamaguchi, M.; Endo, M. Mechanism for the hydrolysis of hyaluronan oligosaccharides by bovine testicular hyaluronidase (2010), FEBS J., 277, 1776-1786.
[Bakke 2011] Bakke, M.; Kamei, J.; Obata, A. Identification, characterization, and molecular cloning of a novel hyaluronidase, a member of glycosyl hydrolase family 16, from Penicillium spp. (2011), FEBS Lett., 585, 115-120.
[Lenormand 2010] Lenormand, H.; Deschrevel, B.; Vincent, J. pH effects on the hyaluronan hydrolysis catalysed by hyaluronidase in the presence of proteins: Part I. Dual aspect of the pH-dependence (2010), Matrix Biol., 29, 330-337.
[Chatel 2010] Chatel, A.; Hemming, R.; Hobert, J.; Natowicz, M.R.; Triggs-Raine, B.; Merz, D.C. The C. elegans hyaluronidase: a developmentally significant enzyme with chondroitin-degrading activity at both acidic and neutral pH (2010), Matrix Biol., 29, 494-502.
[Reese 2010] Reese, K.L.; Aravindan, R.G.; Griffiths, G.S.; Shao, M.; Wang, Y.; Galileo, D.S.; Atmuri, V.; Triggs-Raine, B.L.; Martin-Deleon, P.A. Acidic hyaluronidase activity is present in mouse sperm and is reduced in the absence of SPAM1: evidence for a role for hyaluronidase 3 in mouse and human sperm (2010), Mol. Reprod. Dev., 77, 759-772.
[Jung 2010] Jung, Y.; Jung, M.Y.; Park, J.H.; Jung, G.C.; Hong, Y.S.; Yeom, C.H.; Lee, S. Production of human hyaluronidase in a plant-derived protein expression system: plant-based transient production of active human hyaluronidase (2010), Protein Expr. Purif., 74, 181-188.
[Madokoro 2011] Madokoro, M.; Ueda, A.; Kiriake, A.; Shiomi, K. Properties and cDNA cloning of a hyaluronidase from the stonefish Synanceia verrucosa venom (2011), Toxicon, 58, 285-292.
[Olgen 2010] Olgen, S.; Kaessler, A.; Kilic-Kurt, Z.; Jose, J. Investigation of aminomethyl indole derivatives as hyaluronidase inhibitors (2010), Z. Naturforsch. C, 65, 445-450.
[Liu 2013] Liu, M.; Yin, H.; Dong, J.; Xiao, L.; Liu, G.; Qian, Z.; Miao, J. Inhibition and interaction with hyaluronidase by compounds from hop (Humulus lupulus L) flowers (2013), Asian J. Chem., 25, 10262-10266.
[Bordon 2012] Bordon, K.C.; Perino, M.G.; Giglio, J.R.; Arantes, E.C. Isolation, enzymatic characterization and antiedematogenic activity of the first reported rattlesnake hyaluronidase from Crotalus durissus terrificus venom (2012), Biochimie, 94, 2740-2748.
[Myose 2012] Myose, M.; Warashina, T.; Miyase, T. Triterpene saponins with hyaluronidase inhibitory activity from the seeds of Camellia sinensis (2012), Chem. Pharm. Bull., 60, 612-623.
[Wang 2014] Wang, Z.; Guo, C.; Xu, Y.; Liu, G.; Lu, C.; Liu, Y. Two novel functions of hyaluronidase from Streptococcus agalactiae are enhanced intracellular survival and inhibition of proinflammatory cytokine expression (2014), Infect. Immun., 82, 2615-2625.
[Sunitha 2013] Sunitha, K.; Suresh, P.; Santhosh, M.S.; Hemshekhar, M.; Thushara, R.M.; Marathe, G.K.; Thirunavukkarasu, C.; Kemparaju, K.; Kumar, M.S.; Girish, K.S. Inhibition of hyaluronidase by N-acetyl cysteine and glutathione: role of thiol group in hyaluronan protection (2013), Int. J. Biol. Macromol., 55, 39-46.
[Goto 2014] Goto, Y.; Niwa, Y.; Suzuki, T.; Dohmae, N.; Umezawa, K.; Simizu, S. C-mannosylation of human hyaluronidase 1: possible roles for secretion and enzymatic activity (2014), Int. J. Oncol., 45, 344-350.
[Kaneiwa 2012] Kaneiwa, T.; Miyazaki, A.; Kogawa, R.; Mizumoto, S.; Sugahara, K.; Yamada, S. Identification of amino acid residues required for the substrate specificity of human and mouse chondroitin sulfate hydrolase (conventional hyaluronidase-4) (2012), J. Biol. Chem., 287, 42119-42128.
[Li 2014] Li, R.; Yu, Q.; Han, L.; Rong, L.; Yang, M.; An, M. Isolation and enzymatic characterization of the first reported hyaluronidase from Yak (Bos grunniens) testis (2014), Korean J. Chem. Engin., 31, 2027-2034.
[Tarannum 2012] Tarannum, S.; Mohamed, R.; Vishwanath, B. Inhibition of testicular and Vipera russelli snake venom hyaluronidase activity by Butea monosperma (Lam) Kuntze stem bark (2012), Nat. Prod. Res., 26, 1708-1711.
[Ferrer 2013] Ferrer, V.P.; de Mari, T.L.; Gremski, L.H.; Trevisan Silva, D.; da Silveira, R.B.; Gremski, W.; Chaim, O.M.; Senff-Ribeiro, A.; Nader, H.B.; Veiga, S.S. A novel hyaluronidase from brown spider (Loxosceles intermedia) venom (Dietrich's Hyaluronidase): from cloning to functional characterization (2013), PLoS Negl. Trop. Dis., 7, e2206.
[Horta 2014] Horta, C.C.; Magalhaes, B.d.e..F.; Oliveira-Mendes, B.B.; do Carmo, A.O.; Duarte, C.G.; Felicori, L.F.; Machado-de-Avila, R.A.; Chavez-Olortegui, C.; Kalapothakis, E. Molecular, immunological, and biological characterization of Tityus serrulatus venom hyaluronidase: new insights into its role in envenomation (2014), PLoS Negl. Trop. Dis., 8, e2693.
[Jin 2014] Jin, P.; Kang, Z.; Zhang, N.; Du, G.; Chen, J. High-yield novel leech hyaluronidase to expedite the preparation of specific hyaluronan oligomers (2014), Sci. Rep., 4, 4471.
[Karasova 2013] Karasova, J.Z.; Pavlik, M.; Chladek, J.; Jun, D.; Kuca, K. Hyaluronidase: its effects on HI-6 dichloride and dimethanesulphonate pharmacokinetic profile in pigs (2013), Toxicol. Lett., 220, 167-171.
[Fang 2015] Fang, S.; Hays Putnam, A.M.; LaBarre, M.J. Kinetic investigation of recombinant human hyaluronidase PH20 on hyaluronic acid (2015), Anal. Biochem., 480, 74-81 .
[Vivas-Ruiz 2019] Vivas-Ruiz, D.E.; Gonzalez-Kozlova, E.E.; Delgadillo, J.; Palermo, P.M.; Sandoval, G.A.; Lazo, F.; Rodriguez, E.; Chavez-Olortegui, C.; Yarleque, A.; Sanchez, E.F. Biochemical and molecular characterization of the hyaluronidase from Bothrops atrox Peruvian snake venom (2019), Biochimie, 162, 33-45 .
[Albeiroti 2015] Albeiroti, S.; Ayasoufi, K.; Hill, D.; Shen, B.; De La Motte, C. Platelet hyaluronidase-2 An enzyme that translocates to the surface upon activation to function in extracellular matrix degradation (2015), Blood, 125, 1460-1469 .
[Fayad 2019] Fayad, S.; Ayela, B.; Chat, C.; Morin, P.; Lopin-Bon, C.; Nehme, R. Effect of modified di- and trisaccharides on hyaluronidase activity assessed by capillary electrophoresis-based enzymatic assay (2019), Carbohydr. Res., 475, 56-64 .
[Buhren 2016a] Buhren, B.A.; Schrumpf, H.; Hoff, N.P.; Boelke, E.; Hilton, S.; Gerber, P.A. Hyaluronidase from clinical applications to molecular and cellular mechanisms (2016), Eur. J. Med. Res., 21, 5.
[Xin 2018] Xin, Y.; Hao, M.; Fan, G.; Zhang, Y.; Zheng, M.; Zhang, L. Affinity adsorption of bovine hyaluronidase with ligands targeting to active site (2018), J. Chromatogr. B Analyt. Technol. Biomed. Life Sci., 1092, 422-431 .
[Bhavya 2016] Bhavya, J.; Vineetha, M.; Sundaram, P.; Veena, S.; Dhananjaya, B.; More, S. Low-molecular weight hyaluronidase from the venom of Bungarus caeruleus (Indian common krait) snake isolation and partial characterization (2016), J. Liq. Chromatogr. Relat. Technol., 39, 203-208 .
[Park 2018] Park, C.; Kim, Y.H.; Lee, S.R.; Park, S.; Jung, Y.; Lee, Y.; Kim, J.S.; Eom, T.; Kim, J.S.; Lee, D.M.; Song, B.S.; Sim, B.W.; Kim, S.U.; Chang, K.T.; Kim, E. Characterization of recombinant bovine sperm hyaluronidase and identification of an important Asn-X-Ser/Thr motif for its activity (2018), J. Microbiol. Biotechnol., 28, 1547-1553 .
[Liu 2015] Liu, Y.; Staerk, D.; Nielsen, M.N.; Nyberg, N.; Jaeger, A.K. High-resolution hyaluronidase inhibition profiling combined with HPLC-HRMS-SPE-NMR for identification of anti-necrosis constituents in Chinese plants used to treat snakebite (2015), Phytochemistry, 119, 62-69 .
[Buhren 2016b] Buhren, B.A.; Schrumpf, H.; Hoff, N.P.; Boelke, E.; Hilton, S.; Gerber, P.A. Hyaluronidase from clinical applications to molecular and cellular mechanisms (2016), Eur. J. Med. Res., 21, 5 .